RHEA:45524: C-phycocyanin alpha-cysteine-84 phycocyanobilin lyase

Enzyme classification: EC 4.4.1.32, C-phycocyanin alpha-cysteine-84 phycocyanobilin lyase
Equation: phycocyanobilin-L-cysteinyl(84)-[C-phycocyanin alpha-subunit] = apo-L-cysteinyl(84)-[C-phycocyanin alpha-subunit] + (2R,3E)-phycocyanobilin
Left side:
- phycocyanobilin-L-cysteinyl(84)-[C-phycocyanin alpha-subunit]: GENERIC:11251; reactive part S-3-[(2R)-phycocyanobilin]-L-cysteine residue (CHEBI:85280, position 84)
Right side:
- apo-L-cysteinyl(84)-[C-phycocyanin alpha-subunit]: GENERIC:11252; reactive part L-cysteine residue (CHEBI:29950, position 84)
- (2R,3E)-phycocyanobilin [(3E)-phycocyanobilin(2−)]: CHEBI:85275; formula C33H36N4O6, charge -2; SMILES C/C=C1C(=C/C2=N/C(=C\c3[nH]c(/C=C4\NC(=O)C(CC)=C4C)c(C)c3CCC(=O)[O-])C(CCC(=O)[O-])=C2C)/NC(=O)[C@@H]/1C
Reaction SMILES (left to right): *N[C@@H](CS[C@@H](C)[C@@]1([H])/C(=C/C2=N/C(=C\C3=C(CCC(=O)[O-])C(C)=C(/C=C4\NC(=O)C(CC)=C4C)N3)C(CCC(=O)[O-])=C2C)NC(=O)[C@@H]1C)C(*)=O>>*N[C@@H](CS)C(*)=O.C/C=C1C(=C/C2=N/C(=C\C3=C(CCC(=O)[O-])C(C)=C(/C=C4\NC(=O)C(CC)=C4C)N3)C(CCC(=O)[O-])=C2C)/NC(=O)[C@@H]/1C
Status: approved, chemically balanced.
Cross-references: MetaCyc RXN-15984
Comment: The position Cys84 refers to the Synechococcus elongatus protein. In other organisms the number may vary slightly.

Literature: PMID:8132596, PMID:7524727, PMID:1495995
